Regulated entity: DGKD
Type: protein
Organism: Homo sapiens
Identifier: Q16760
Protein name: Diacylglycerol kinase delta

Curated causal relations that act on it:
PRKCA (Protein kinase C alpha type) down-regulates the activity of DGKD by phosphorylation at Ser66 (MLTKQNNsFQRSKRR), Ser70 (QNNSFQRsKRRYFKL).
  Evidence (PMID 15228384; Chlorocebus aethiops): The plasma membrane translocation of diacylglycerol kinase delta1 is negatively regulated by conventional protein kinase C-dependent phosphorylation at Ser-22 and Ser-26 within the pleckstrin homology domain.